The Lactocyclicin Q (Lactocyclicin Q) Family (TC 1.C.53)

Transporter Classification Database family. Class 1: Channels/Pores; subclass 1.C: Pore-Forming Toxins (Proteins and Peptides). Superfamily: Q Bacterial Bacteriocin (BB) Superfamily.

Lactococcus sp. strain QU 12, isolated from cheese, produces a cyclic bacteriocin termed lactocyclicin Q (Sawa et al., 2009). Lactocyclicin Q was purified from culture supernatant and has a unique antimicrobial spectrum, high level of protease resistance, and heat stability compared to other reported bacteriocins of lactic acid bacteria. This compound is composed of 61 aas that have a cyclic structure with linkage between the N and C termini by a peptide bond. It shows little similarity to any other antimicrobial peptides, including cyclic bacteriocins, but shows significant similarity to small proteins from Bacillus coagulans (EEN93214; 38% identity) and Paenibacillus larvae (ZP_02326427; 36% identity). It has 1 or 2 TMSs.

The second subfamily (1.C.53.2) consists of bacterial proteins, all of which probably have 2 TMSs, fairly centrally located, but variable is size. They derive from a variety of bacteria and are distantly related to the proteins in subfamily 1. The annotations for these proteins vary considerable from DUF1269, general stress protein, ChaB family protein, and permease.

The reaction presumed to be catalyzed by Lactocyclicin Q is:

ions (in) ⇌ ions (out)